MNXR105664: Y+LAT2 Utilized transport

Reaction: Na(+) (MNXM27) [side 1] + L-methionine (MNXM738804) [side 1] + L-phenylalanine (MNXM741664) [side 2] = Na(+) (MNXM27) [side 2] + L-methionine (MNXM738804) [side 2] + L-phenylalanine (MNXM741664) [side 1]
Mass and charge balanced. Transport between compartments.
Compounds:
- Na(+) (MNXM27; chebi:29101), Na, charge 1, SMILES [Na+]
- L-methionine (MNXM738804; chebi:57844), C5H11NO2S, charge 0, SMILES CSCC[C@H]([NH3+])C(=O)[O-]
- L-phenylalanine (MNXM741664; chebi:58095), C9H11NO2, charge 0, SMILES [NH3+][C@@H](CC1=CC=CC=C1)C(=O)[O-]

The same reaction in each source database:
- BiGG r1737 (Y+LAT2 Utilized transport): L-Methionine [cytosol] + Sodium [cytosol] + L-Phenylalanine [extracellular] = L-Phenylalanine [cytosol] + L-Methionine [extracellular] + Sodium [extracellular]
- VMH r1737: Sodium [extracellular] + L-methionine [extracellular] + L-phenylalanine [cytosol] => Sodium [cytosol] + L-methionine [cytosol] + L-phenylalanine [extracellular]
